# Ethylenediamine (USP/JP18)
KEGG drug D01114

## Properties
- Formula: C2H8N2
- Exact mass: 60.0687
- Mol weight: 60.10

## Efficacy
- Pharmaceutic aid (chelating, stabilizing)

## Classification
- Drugs listed in the Japanese Pharmacopoeia > Chemicals

## Cross-references
- CAS: 107-15-3
- PubChem: 7848177
- PDB-CCD: EDN[PDBj]
- LigandBox: D01114
- NIKKAJI: J4.057F
